Signaling mucin HKR1 (HKR1, UniProt P41809)

Organism: Saccharomyces cerevisiae S288C

Function
Plasma membrane signaling mucin that promotes activation of the MAPK for the filamentous growth pathway. May regulate beta-glucan synthesis. Overexpression provides resistance to HM-1 killer toxin.

Regulation
Signaling mucin HKR1 activates (+) Cell division control protein 42
Signaling mucin HKR1 activates (+) High osmolarity signaling protein SHO1